Regulon: HutC regulon
Species: Vibrio fischeri ES114
Database: RegPrecise 3
Biological process: Histidine utilization
Effector: cis-Urocanic acid
Regulator family: GntR/Others
Regulator locus tag: VF_A0454
Regulog: HutC - Vibrionales
Regulator type: Transcription factor
Regulation mode: repressor
Size: 5 genes in 2 operons
Method: comparative genomics reconstruction; positions are relative to the first gene's start codon

Regulated operons:
Operon hutI-hutG2-hutU-hutH
  Site: TTATTTGTATATACATATAG at -59 (score 5.7)
  hutI (VF_A0453): Imidazolonepropionase (EC 3.5.2.7)
  hutG2 (VF_A0452): Formiminoglutamase (EC 3.5.3.8)
  hutU (VF_A0451): Urocanate hydratase (EC 4.2.1.49)
  hutH (VF_A0450): Histidine ammonia-lyase (EC 4.3.1.3)
Operon hutC
  Site: TTATTTGTATAGTCAATTTA at -33 (score 4.9)
  hutC (VF_A0454): Histidine utilization repressor, GntR family
